Organism: Arabidopsis thaliana
EC: 2.3.1.35; 2.3.1.1

## Function
Catalyzes two activities which are involved in the cyclic version of arginine biosynthesis: the synthesis of acetylglutamate from glutamate and acetyl-CoA, and of ornithine by transacetylation between acetylornithine and glutamate.

## Reactions catalysed
L-Glutamic acid + Acetyl-CoA => Coenzyme A + Hydrogen Ion + N-Acetyl-L-glutamic acid
L-Glutamic acid + N-Acetylornithine => N-Acetyl-L-glutamic acid + Ornithine

Enzyme or complex: Arginine biosynthesis bifunctional protein ArgJ, chloroplastic (At2g37500, UniProt Q9ZUR7)